C-phycoerythrin beta-cysteine-48/59 phycoerythrobilin lyase
EC 4.4.1.40
Class: Lyases > Carbon-sulfur lyases > Carbon-sulfur lyases (only sub-subclass identified to date)
Systematic name: [C-phycoerythrin beta-subunit]-Cys48/59-phycoerythrobilin:phycoerythrobilin lyase
Also called: cpeF (gene name)

Reaction:
* a [C-phycoerythrin beta-subunit]-Cys48/59-phycoerythrobilin = apo-[C-phycoerythrin beta-subunit] + (3E)-phycoerythrobilin

Substrates:
* [C-phycoerythrin beta-subunit]-Cys48/59-phycoerythrobilin

Products:
* apo-[C-phycoerythrin beta-subunit]; (3E)-phycoerythrobilin

Comment:
* The enzyme, characterized from the cyanobacterium Microchaete diplosiphon, catalyses the attachment of the phycobilin chromophore (3E)-phycoerythrobilin (PEB) to cysteine 48 and 59 of the beta subunits of the phycobiliprotein C-phycoerythrin. The enzyme first ligates the A ring of PEB to cysteine-48, followed by the attachment of the D ring to cysteine-59. The numbering used here corresponds to the enzyme from Microchaete diplosiphon, and could vary slightly in other organisms. The reaction requires the presence of the chaperone-like protein CpeZ.

History:
* EC 4.4.1.40 created 2021

References:
* Kronfel CM et al. CpeF is the bilin lyase that ligates the doubly linked phycoerythrobilin on beta-phycoerythrin in the cyanobacterium Fremyella diplosiphon. J Biol Chem 294:3987-3999 (2019) PMID:30670589
